Organism: Mus musculus
Source: CORUM 5.0

Subunits:
Smc3
Ss18l1
Sycp1

Complex: Cohesin complex, incomplete (Smc3, Sycp1, Ss18I1)